PHR1 (SGD:S000005913)
GO-CAM causal activity model. Organism: Saccharomyces cerevisiae S288C.

Annotated activities:
- PHR1 has deoxyribodipyrimidine photo-lyase activity [direct assay: PMID 2911265]
- PHR1 has mRNA binding [direct assay: PMID 21124907]
- PHR1 acts in photoreactive repair [author statement supported by traceable reference: PMID 10915863]
Other statements:
- PHR1 (located in cytoplasm) [high throughput direct assay: PMID 14562095]
- PHR1 (located in mitochondrion) [high throughput direct assay: PMID 16823961]
- PHR1 (located in nucleus) [high throughput direct assay: PMID 14562095]